# Emerin complex 1

Organism: Homo sapiens
Source: CORUM
Purification: affinity chromatography technology
Reference: PMID 17620012

Subunits (8):
- ACTB (actin beta): Actin, cytoplasmic 1
- CNN3 (calponin 3): Calponin-3
- EMD (emerin): Emerin
- LMO7 (LIM domain 7): LIM domain only protein 7
- MYH9 (myosin heavy chain 9): Myosin-9
- MYO1E (myosin IE): Unconventional myosin-Ie
- SIKE1 (suppressor of IKBKE 1): Suppressor of IKBKE 1
- SPTAN1 (spectrin alpha, non-erythrocytic 1): Spectrin alpha chain, non-erythrocytic 1

Functions: nucleus
Disease: Emerin is involved in Emery-Dreifuss muscular dystrophy (EDMD).
